MNXR102409: Demand for Phosphatidylcholine

Reaction: phosphatidylcholine(1+) [side 1] = phosphatidylcholine(1+) [side 2]
Mass and charge balanced. Transport between compartments.

The same reaction in each source database:
- BiGG DM_pchol_hs_c (Demand for Phosphatidylcholine): Phosphatidylcholine (homo sapiens) [model boundary] = Phosphatidylcholine (homo sapiens) [cytosol]
- BiGG EX_pchol_hs_e (Phosphatidylcholine (homo sapiens) exchange): Phosphatidylcholine (homo sapiens) [model boundary] = Phosphatidylcholine (homo sapiens) [extracellular]
- BiGG PCHOLHSTDe_1 (Transport of Phosphatidylcholine): Phosphatidylcholine (homo sapiens) [extracellular] = Phosphatidylcholine (homo sapiens) [cytosol]
- BiGG PCHOL_HSter (Phosphatidylcholine scramblase): Phosphatidylcholine (homo sapiens) [endoplasmic reticulum] = Phosphatidylcholine (homo sapiens) [cytosol]
- BiGG PCHOL_HStg (Phosphatidylcholine scramblase): Phosphatidylcholine (homo sapiens) [Golgi] = Phosphatidylcholine (homo sapiens) [cytosol]
- BiGG PCHOL_HStn (Phosphatidylcholine Scramblase): Phosphatidylcholine (homo sapiens) [nucleus] = Phosphatidylcholine (homo sapiens) [cytosol]
